Curated chemical-gene interactions, Comparative Toxicogenomics Database
Organism: Caenorhabditis elegans

Interactions in context:
- SSU-1 protein results in increased sulfation of the compound (PMID 16567400)

Compound: 2-naphthol (MeSH C028405)
